MNXR111874: R08322

Reaction: licarbazepine = Dihydroxycarbazepine
Not balanced or not checked.
Compounds:
- licarbazepine (MNXM6626; chebi:701), C15H14N2O2, charge 0, SMILES NC(=O)N1C2=C(C=CC=C2)CC(O)C2=C1C=CC=C2
- Dihydroxycarbazepine (MNXM7304; chebi:4592), C15H14N2O3, charge 0, SMILES NC(=O)N1C2=C(C=CC=C2)C(O)C(O)C2=C1C=CC=C2

The same reaction in each source database:
- KEGG R08322: 10-Hydroxycarbazepine <=> Dihydroxycarbazepine
- ModelSEED rxn11850 (R08322): GP 47779 = Dihydroxycarbazepine
